Organism: Arabidopsis thaliana
Source: ATRM (Arabidopsis Transcriptional Regulatory Map)

Activated targets (2):
- PHB (AT2G34710), Homeobox-leucine zipper family protein / lipid-binding START domain-containing protein: PMID 17293570
- AFO (AT2G45190), Plant-specific transcription factor YABBY family protein: PMID 17293570

Repressed targets (1):
- AT4G37870, phosphoenolpyruvate carboxykinase 1: PMID 21406501

Regulon: HDA3 regulon
Regulator gene: AT3G44750, histone deacetylase 3
